4-Nitroquinoline-1-oxide
Macaca mulatta, Comparative Toxicogenomics Database, MeSH D015112

Effects on cell and tissue processes:
- 4-Nitroquinoline-1-oxide results in decreased cellular metabolic process, in Hepatocytes, Cells, Cultured (PMID 34509578)
- 4-Nitroquinoline-1-oxide results in decreased cellular response to DNA damage stimulus, in Hepatocytes, Cells, Cultured (PMID 34509578)
